Curated chemical-gene interactions, Comparative Toxicogenomics Database
Organism: Rattus norvegicus

Interactions in context:
- [Dietary Fats co-treated with the compound] results in decreased expression of ACAT2 protein (PMID 33729641)
- [Dietary Fats co-treated with the compound] results in decreased expression of ACOX2 protein (PMID 33729641)
- [Dietary Fats co-treated with the compound] results in decreased expression of ACOX3 protein (PMID 33729641)
- bisacurone inhibits the reaction [[the compound co-treated with Dietary Fats co-treated with Streptozocin] results in increased expression of ALB protein] (PMID 36510688)
- [the compound co-treated with Dietary Fats co-treated with Streptozocin] results in increased expression of ALB protein (PMID 36510688)
- Glyburide inhibits the reaction [[the compound co-treated with Dietary Fats co-treated with Streptozocin] results in increased expression of ALB protein] (PMID 36510688)
- bisacurone inhibits the reaction [[the compound co-treated with Dietary Fats co-treated with Streptozocin] results in increased expression of BAX protein] (PMID 36510688)
- [the compound co-treated with Dietary Fats co-treated with Streptozocin] results in increased expression of BAX protein (PMID 36510688)
- Glyburide inhibits the reaction [[the compound co-treated with Dietary Fats co-treated with Streptozocin] results in increased expression of BAX protein] (PMID 36510688)
- bisacurone inhibits the reaction [[the compound co-treated with Dietary Fats co-treated with Streptozocin] results in decreased expression of BCL2 protein] (PMID 36510688)
- [the compound co-treated with Dietary Fats co-treated with Streptozocin] results in decreased expression of BCL2 protein (PMID 36510688)
- Glyburide inhibits the reaction [[the compound co-treated with Dietary Fats co-treated with Streptozocin] results in decreased expression of BCL2 protein] (PMID 36510688)
- bisacurone inhibits the reaction [[the compound co-treated with Dietary Fats co-treated with Streptozocin] results in increased expression of CASP3 protein] (PMID 36510688)
- [the compound co-treated with Dietary Fats co-treated with Streptozocin] results in increased expression of CASP3 protein (PMID 36510688)
- Glyburide inhibits the reaction [[the compound co-treated with Dietary Fats co-treated with Streptozocin] results in increased expression of CASP3 protein] (PMID 36510688)
- bisacurone inhibits the reaction [[the compound co-treated with Dietary Fats co-treated with Streptozocin] results in increased expression of CASP9 protein] (PMID 36510688)
- [the compound co-treated with Dietary Fats co-treated with Streptozocin] results in increased expression of CASP9 protein (PMID 36510688)
- Glyburide inhibits the reaction [[the compound co-treated with Dietary Fats co-treated with Streptozocin] results in increased expression of CASP9 protein] (PMID 36510688)
- bisacurone inhibits the reaction [[the compound co-treated with Dietary Fats co-treated with Streptozocin] results in decreased activity of CAT protein] (PMID 36510688)
- [the compound co-treated with Dietary Fats co-treated with Streptozocin] results in decreased activity of CAT protein (PMID 36510688)
- Glyburide inhibits the reaction [[the compound co-treated with Dietary Fats co-treated with Streptozocin] results in decreased activity of CAT protein] (PMID 36510688)
- [Dietary Fats co-treated with the compound] results in decreased expression of FMO1 protein (PMID 33729641)
- [Dietary Fats co-treated with the compound] results in increased expression of FN1 protein (PMID 33729641)
- [Dietary Fats co-treated with the compound] results in increased expression of FTH1 protein (PMID 33729641)
- [Dietary Fats co-treated with the compound] results in increased expression of FTL1 protein (PMID 33729641)
- bisacurone inhibits the reaction [[the compound co-treated with Dietary Fats co-treated with Streptozocin] results in decreased expression of HMOX1 mRNA] (PMID 36510688)
- [the compound co-treated with Dietary Fats co-treated with Streptozocin] results in decreased expression of HMOX1 mRNA (PMID 36510688)
- Glyburide inhibits the reaction [[the compound co-treated with Dietary Fats co-treated with Streptozocin] results in decreased expression of HMOX1 mRNA] (PMID 36510688)
- bisacurone inhibits the reaction [[the compound co-treated with Dietary Fats co-treated with Streptozocin] results in increased expression of IL1B protein] (PMID 36510688)
- [the compound co-treated with Dietary Fats co-treated with Streptozocin] results in increased expression of IL1B protein (PMID 36510688)
- Glyburide inhibits the reaction [[the compound co-treated with Dietary Fats co-treated with Streptozocin] results in increased expression of IL1B protein] (PMID 36510688)
- bisacurone inhibits the reaction [[the compound co-treated with Dietary Fats co-treated with Streptozocin] results in increased expression of IL6 protein] (PMID 36510688)
- [the compound co-treated with Dietary Fats co-treated with Streptozocin] results in increased expression of IL6 protein (PMID 36510688)
- Glyburide inhibits the reaction [[the compound co-treated with Dietary Fats co-treated with Streptozocin] results in increased expression of IL6 protein] (PMID 36510688)
- bisacurone inhibits the reaction [[the compound co-treated with Dietary Fats co-treated with Streptozocin] results in decreased expression of INS1 protein] (PMID 36510688)
- [the compound co-treated with Dietary Fats co-treated with Streptozocin] results in decreased expression of INS1 protein (PMID 36510688)
- Glyburide inhibits the reaction [[the compound co-treated with Dietary Fats co-treated with Streptozocin] results in decreased expression of INS1 protein] (PMID 36510688)
- bisacurone inhibits the reaction [[the compound co-treated with Dietary Fats co-treated with Streptozocin] results in increased expression of KEAP1 mRNA] (PMID 36510688)
- [the compound co-treated with Dietary Fats co-treated with Streptozocin] results in increased expression of KEAP1 mRNA (PMID 36510688)
- Glyburide inhibits the reaction [[the compound co-treated with Dietary Fats co-treated with Streptozocin] results in increased expression of KEAP1 mRNA] (PMID 36510688)
- [Dietary Fats co-treated with the compound] results in increased expression of MIF protein (PMID 33729641)
- bisacurone inhibits the reaction [[the compound co-treated with Dietary Fats co-treated with Streptozocin] results in decreased expression of NFE2L2 mRNA] (PMID 36510688)
- [the compound co-treated with Dietary Fats co-treated with Streptozocin] results in decreased expression of NFE2L2 mRNA (PMID 36510688)
- Glyburide inhibits the reaction [[the compound co-treated with Dietary Fats co-treated with Streptozocin] results in decreased expression of NFE2L2 mRNA] (PMID 36510688)
- bisacurone inhibits the reaction [[the compound co-treated with Dietary Fats co-treated with Streptozocin] results in increased expression of NOS2 mRNA] (PMID 36510688)
- [the compound co-treated with Dietary Fats co-treated with Streptozocin] results in increased expression of NOS2 mRNA (PMID 36510688)
- Glyburide inhibits the reaction [[the compound co-treated with Dietary Fats co-treated with Streptozocin] results in increased expression of NOS2 mRNA] (PMID 36510688)
- [Dietary Fats co-treated with the compound] results in decreased expression of PLEC protein (PMID 33729641)
- [Dietary Fats co-treated with the compound] results in increased expression of PLIN2 protein (PMID 33729641)
- bisacurone inhibits the reaction [[the compound co-treated with Dietary Fats co-treated with Streptozocin] results in increased expression of PTGS2 mRNA] (PMID 36510688)
- [the compound co-treated with Dietary Fats co-treated with Streptozocin] results in increased expression of PTGS2 mRNA (PMID 36510688)
- Glyburide inhibits the reaction [[the compound co-treated with Dietary Fats co-treated with Streptozocin] results in increased expression of PTGS2 mRNA] (PMID 36510688)
- bisacurone inhibits the reaction [[the compound co-treated with Dietary Fats co-treated with Streptozocin] results in increased expression of RELA protein] (PMID 36510688)
- [the compound co-treated with Dietary Fats co-treated with Streptozocin] results in increased expression of RELA protein (PMID 36510688)
- Glyburide inhibits the reaction [[the compound co-treated with Dietary Fats co-treated with Streptozocin] results in increased expression of RELA protein] (PMID 36510688)
- bisacurone inhibits the reaction [[the compound co-treated with Dietary Fats co-treated with Streptozocin] results in increased expression of TNF protein] (PMID 36510688)
- [the compound co-treated with Dietary Fats co-treated with Streptozocin] results in increased expression of TNF protein (PMID 36510688)
- Glyburide inhibits the reaction [[the compound co-treated with Dietary Fats co-treated with Streptozocin] results in increased expression of TNF protein] (PMID 36510688)

Effects on cell and tissue processes:
- bisacurone inhibits the reaction [[[the compound co-treated with Dietary Fats co-treated with Streptozocin] affects cholesterol metabolic process] which results in increased abundance of Cholesterol], in Plasma (PMID 36510688)
- [the compound co-treated with Dietary Fats co-treated with Streptozocin] affects cholesterol metabolic process, in Plasma (PMID 36510688)
- [[the compound co-treated with Dietary Fats co-treated with Streptozocin] affects cholesterol metabolic process] which results in increased abundance of Cholesterol, in Plasma (PMID 36510688)
- Glyburide inhibits the reaction [[[the compound co-treated with Dietary Fats co-treated with Streptozocin] affects cholesterol metabolic process] which results in increased abundance of Cholesterol], in Plasma (PMID 36510688)
- bisacurone inhibits the reaction [[the compound co-treated with Dietary Fats co-treated with Streptozocin] results in increased collagen fibril organization], in Kidney (PMID 36510688)
- [Dietary Fats co-treated with the compound] results in increased collagen fibril organization, in Liver (PMID 33729641)
- [the compound co-treated with Dietary Fats co-treated with Streptozocin] results in increased collagen fibril organization, in Kidney (PMID 36510688)
- Glyburide inhibits the reaction [[the compound co-treated with Dietary Fats co-treated with Streptozocin] results in increased collagen fibril organization], in Kidney (PMID 36510688)
- bisacurone inhibits the reaction [[[the compound co-treated with Dietary Fats co-treated with Streptozocin] affects creatinine metabolic process] which results in increased abundance of Creatinine], in Serum (PMID 36510688)
- [the compound co-treated with Dietary Fats co-treated with Streptozocin] affects creatinine metabolic process, in Serum (PMID 36510688)
- [[the compound co-treated with Dietary Fats co-treated with Streptozocin] affects creatinine metabolic process] which results in increased abundance of Creatinine, in Serum (PMID 36510688)
- Glyburide inhibits the reaction [[[the compound co-treated with Dietary Fats co-treated with Streptozocin] affects creatinine metabolic process] which results in increased abundance of Creatinine], in Serum (PMID 36510688)
- bisacurone inhibits the reaction [[[the compound co-treated with [Dietary Fats results in increased abundance of Streptozocin]] results in increased detection of oxidative stress] which results in increased abundance of Malondialdehyde], in Kidney (PMID 36510688)
- [the compound co-treated with Dietary Fats co-treated with Streptozocin] results in increased detection of oxidative stress, in Kidney (PMID 36510688)
- [[the compound co-treated with [Dietary Fats results in increased abundance of Streptozocin]] results in increased detection of oxidative stress] which results in increased abundance of Malondialdehyde, in Kidney (PMID 36510688)
- Glyburide inhibits the reaction [[[the compound co-treated with [Dietary Fats results in increased abundance of Streptozocin]] results in increased detection of oxidative stress] which results in increased abundance of Malondialdehyde], in Kidney (PMID 36510688)
- bisacurone inhibits the reaction [[the compound co-treated with Dietary Fats co-treated with Streptozocin] affects drinking behavior] (PMID 36510688)
- [the compound co-treated with Dietary Fats co-treated with Streptozocin] affects drinking behavior (PMID 36510688)
- Glyburide inhibits the reaction [[the compound co-treated with Dietary Fats co-treated with Streptozocin] affects drinking behavior] (PMID 36510688)
- bisacurone inhibits the reaction [[the compound co-treated with Dietary Fats co-treated with Streptozocin] results in decreased glutathione peroxidase activity], in Kidney (PMID 36510688)
- [the compound co-treated with Dietary Fats co-treated with Streptozocin] results in decreased glutathione peroxidase activity, in Kidney (PMID 36510688)
- Glyburide inhibits the reaction [[the compound co-treated with Dietary Fats co-treated with Streptozocin] results in decreased glutathione peroxidase activity], in Kidney (PMID 36510688)
- bisacurone inhibits the reaction [[the compound co-treated with Dietary Fats co-treated with Streptozocin] results in increased positive regulation of feeding behavior] (PMID 36510688)
- [the compound co-treated with Dietary Fats co-treated with Streptozocin] results in increased positive regulation of feeding behavior (PMID 36510688)
- Glyburide inhibits the reaction [[the compound co-treated with Dietary Fats co-treated with Streptozocin] results in increased positive regulation of feeding behavior] (PMID 36510688)
- bisacurone inhibits the reaction [[[the compound co-treated with Dietary Fats co-treated with Streptozocin] affects sodium ion homeostasis] which results in decreased abundance of Potassium], in Serum (PMID 36510688)
- bisacurone inhibits the reaction [[[the compound co-treated with Dietary Fats co-treated with Streptozocin] affects sodium ion homeostasis] which results in decreased abundance of Sodium], in Serum (PMID 36510688)
- [the compound co-treated with Dietary Fats co-treated with Streptozocin] affects sodium ion homeostasis, in Serum (PMID 36510688)
- [[the compound co-treated with Dietary Fats co-treated with Streptozocin] affects sodium ion homeostasis] which results in decreased abundance of Potassium, in Serum (PMID 36510688)
- [[the compound co-treated with Dietary Fats co-treated with Streptozocin] affects sodium ion homeostasis] which results in decreased abundance of Sodium, in Serum (PMID 36510688)
- Glyburide inhibits the reaction [[[the compound co-treated with Dietary Fats co-treated with Streptozocin] affects sodium ion homeostasis] which results in decreased abundance of Potassium], in Serum (PMID 36510688)
- Glyburide inhibits the reaction [[[the compound co-treated with Dietary Fats co-treated with Streptozocin] affects sodium ion homeostasis] which results in decreased abundance of Sodium], in Serum (PMID 36510688)
- bisacurone inhibits the reaction [[the compound co-treated with Dietary Fats co-treated with Streptozocin] results in decreased superoxide dismutase activity], in Kidney (PMID 36510688)
- [the compound co-treated with Dietary Fats co-treated with Streptozocin] results in decreased superoxide dismutase activity, in Kidney (PMID 36510688)
- Glyburide inhibits the reaction [[the compound co-treated with Dietary Fats co-treated with Streptozocin] results in decreased superoxide dismutase activity], in Kidney (PMID 36510688)
- bisacurone inhibits the reaction [[[the compound co-treated with Dietary Fats co-treated with Streptozocin] affects triglyceride metabolic process] which results in increased abundance of Triglycerides], in Plasma (PMID 36510688)
- [the compound co-treated with Dietary Fats co-treated with Streptozocin] affects triglyceride metabolic process, in Plasma (PMID 36510688)
- [[the compound co-treated with Dietary Fats co-treated with Streptozocin] affects triglyceride metabolic process] which results in increased abundance of Triglycerides, in Plasma (PMID 36510688)
- Glyburide inhibits the reaction [[[the compound co-treated with Dietary Fats co-treated with Streptozocin] affects triglyceride metabolic process] which results in increased abundance of Triglycerides], in Plasma (PMID 36510688)
- bisacurone inhibits the reaction [[[the compound co-treated with Dietary Fats co-treated with Streptozocin] affects urate biosynthetic process] which results in increased abundance of Uric Acid], in Serum (PMID 36510688)
- [the compound co-treated with Dietary Fats co-treated with Streptozocin] affects urate biosynthetic process, in Serum (PMID 36510688)
- [[the compound co-treated with Dietary Fats co-treated with Streptozocin] affects urate biosynthetic process] which results in increased abundance of Uric Acid, in Serum (PMID 36510688)
- Glyburide inhibits the reaction [[[the compound co-treated with Dietary Fats co-treated with Streptozocin] affects urate biosynthetic process] which results in increased abundance of Uric Acid], in Serum (PMID 36510688)
- bisacurone inhibits the reaction [[[the compound co-treated with Dietary Fats co-treated with Streptozocin] affects urea metabolic process] which results in increased abundance of Urea], in Serum (PMID 36510688)
- [the compound co-treated with Dietary Fats co-treated with Streptozocin] affects urea metabolic process, in Serum (PMID 36510688)
- [[the compound co-treated with Dietary Fats co-treated with Streptozocin] affects urea metabolic process] which results in increased abundance of Urea, in Serum (PMID 36510688)
- Glyburide inhibits the reaction [[[the compound co-treated with Dietary Fats co-treated with Streptozocin] affects urea metabolic process] which results in increased abundance of Urea], in Serum (PMID 36510688)

Compound: Dietary Sugars (MeSH D000073417)
